MNXR96652: Cyclopropane fatty acid synthase (Phosphatidylethanolamine, n-C16:0)

Reaction: 2 S-adenosyl-L-homocysteine + 3 H(+) + Cyclopropane phosphatidylethanolamine (dihexadec-9,10-cyclo-anoyl, n-C16:0 cyclo) = 2 S-adenosyl-L-methionine + Phosphatidylethanolamine (dihexadec-9enoyl, n-C16:1)
Mass and charge balanced.
EC numbers: 2.1.1.79 (cyclopropane-fatty-acyl-phospholipid synthase)

The same reaction in each source database:
- BiGG CFAS160E (Cyclopropane fatty acid synthase (Phosphatidylethanolamine, n-C16:0)): 2 S-Adenosyl-L-homocysteine + Cyclopropane phosphatidylethanolamine (dihexadec-9,10-cyclo-anoyl, n-C16:0 cyclo) + 2 H+ = 2 S-Adenosyl-L-methionine + Phosphatidylethanolamine (dihexadec-9enoyl, n-C16:1)
